# TDRD9 (tudor domain containing 9)

Organism: Homo sapiens
Source: CollecTRI2
Regulator class: candidate transcription cofactor
Content: signed links from curated resources and from text mining of abstracts (ExTRI2); counts in brackets are statements of an increase or a decrease

Repressed targets (1):
- PRKDC (protein kinase, DNA-activated, catalytic subunit): ExTRI2; PMID 29515758

Targets with no sign in the literature, given a positive sign by the database's default rules (1):
- PPP1R13B (protein phosphatase 1 regulatory subunit 13B): ExTRI2; PMID 36638096
